Text mining of the figure suggests these Homo sapiens genes: IGF1, CYP19A1

Caption: Competitive Binding of Estrogen and Tamoxifen to Estrogen Receptor in Breast Cancer.The binding of estrogen with estrogen receptor is displaced by tamoxifen which binds to estrogen receptor and inhibit cell proliferation. The molecular mechanism of Tamoxifen-mediated inhibition of cell growth and cell proliferation in estrogen-induced breast cancer was obtained using Ingenuity Pathway Analysis (Qiagen, USA).
Paper: Molecular mechanisms and mode of tamoxifen resistance in breast cancer. Shazia Ali, et al. Bioinformation. 2016;12(3):135-139. PMC5267957, F1
Pathway figure: Competitive Binding of Estrogen and Tamoxifen to Estrogen Receptor in Breast Cancer.The binding of estrogen with estrogen receptor is displaced by tamoxifen which binds to estrogen receptor and inhibit cell proliferation
